A KEGG ortholog group

Pathways:
  Glycerophospholipid metabolism (map00564)

Functional classification:
  Enzymes > 3. Hydrolases > 3.1  Acting on ester bonds > 3.1.1  Carboxylic-ester hydrolases > 3.1.1.5  this ortholog

The ortholog described above: lysophospholipase
KEGG ortholog K13333
Symbol: PLB
EC: 3.1.1.5

Genes in model organisms:
  Saccharomyces cerevisiae (budding yeast): PLB2, PLB1, PLB3
  Schizosaccharomyces pombe (fission yeast): plb5, plb4, plb2, plb3, plb1, SPOM_SPBC1348.10C

Cross-references:
  GO: 0004622

References:
  Lee KS et al. The Saccharomyces cerevisiae PLB1 gene encodes a protein required for lysophospholipase and phospholipase B activity. J Biol Chem 269:19725-30 (1994) PMID:8051052
